# Camellidin II
KEGG compound C08934

Properties:
- Formula: C53H84O24
- Exact mass: 1104.5353
- Mol weight: 1105.22

Classification:
- Phytochemical compounds > Terpenoids > Triterpenoids (C30) > Others
- Glycosides > O-glycosides > Saponins > Triterpenoid

Cross-references:
- CAS: 96827-23-5
- PubChem: 11126
- ChEBI: 3339
- KNApSAcK: C00003508
- NIKKAJI: J2.767.409G
